Pathway: isopentenyl diphosphate biosynthesis via DXP pathway
Organism: Leptospira interrogans serogroup Icterohaemorrhagiae serovar Lai (strain 56601)

Class: Isoprenoid biosynthesis

Sub-pathway: isopentenyl diphosphate from 1-deoxy-D-xylulose 5-phosphate
Step 1 of 6: 1-deoxy-D-xylulose 5-phosphate reductoisomerase, gene dxr (LA_3292), UniProt Q8F146, EC 1.1.1.267
  1-deoxy-D-xylulose 5-phosphate + NADPH + H(+) => 2-C-methyl-D-erythritol 4-phosphate + NADP(+) [RHEA:13717]
  Cofactors: Mg(2+), Mn(2+)
  Function: Catalyzes the NADPH-dependent rearrangement and reduction of 1-deoxy-D-xylulose-5-phosphate (DXP) to 2-C-methyl-D-erythritol 4-phosphate (MEP).
  Evidence for the pathway: by sequence model
Step 2 of 6: 2-C-methyl-D-erythritol 4-phosphate cytidylyltransferase, gene ispD (LA_1048), UniProt Q8F7A0, EC 2.7.7.60
  2-C-methyl-D-erythritol 4-phosphate + CTP + H(+) = 4-CDP-2-C-methyl-D-erythritol + diphosphate [RHEA:13429]
  Evidence for the pathway: by sequence model
Step 3 of 6: 4-diphosphocytidyl-2-C-methyl-D-erythritol kinase, gene ispE (LA_3824), UniProt Q8EZM8, EC 2.7.1.148
  4-CDP-2-C-methyl-D-erythritol + ATP = 4-CDP-2-C-methyl-D-erythritol 2-phosphate + ADP + H(+) [RHEA:18437]
  Evidence for the pathway: by sequence model
Step 4 of 6: 2-C-methyl-D-erythritol 2,4-cyclodiphosphate synthase, gene ispF (LA_3591), UniProt Q8F0A5, EC 4.6.1.12
  4-CDP-2-C-methyl-D-erythritol 2-phosphate = 2-C-methyl-D-erythritol 2,4-cyclic diphosphate + CMP [RHEA:23864]
  Cofactors: a divalent metal cation
  Function: Involved in the biosynthesis of isopentenyl diphosphate (IPP) and dimethylallyl diphosphate (DMAPP), two major building blocks of isoprenoid compounds. Catalyzes the conversion of 4-diphosphocytidyl-2-C-methyl-D-erythritol 2-phosphate (CDP-ME2P) to 2-C-methyl-D-erythritol 2,4-cyclodiphosphate (ME-CPP) with a corresponding release of cytidine 5-monophosphate (CMP).
  Evidence for the pathway: by sequence model
Step 5 of 6: 4-hydroxy-3-methylbut-2-en-1-yl diphosphate synthase (flavodoxin), gene ispG (LA_3160), UniProt Q8F1H5, EC 1.17.7.3
  (2E)-4-hydroxy-3-methylbut-2-enyl diphosphate + oxidized [flavodoxin] + H2O + 2 H(+) = 2-C-methyl-D-erythritol 2,4-cyclic diphosphate + reduced [flavodoxin] [RHEA:43604]
  Cofactors: [4Fe-4S] cluster
  Evidence for the pathway: by sequence model
Step 6 of 6: 4-hydroxy-3-methylbut-2-enyl diphosphate reductase, gene ispH (LA_2420), UniProt Q8F3I3, EC 1.17.7.4
  isopentenyl diphosphate + 2 oxidized [2Fe-2S]-[ferredoxin] + H2O = (2E)-4-hydroxy-3-methylbut-2-enyl diphosphate + 2 reduced [2Fe-2S]-[ferredoxin] + 2 H(+) [RHEA:24488]
  dimethylallyl diphosphate + 2 oxidized [2Fe-2S]-[ferredoxin] + H2O = (2E)-4-hydroxy-3-methylbut-2-enyl diphosphate + 2 reduced [2Fe-2S]-[ferredoxin] + 2 H(+) [RHEA:24825]
  Cofactors: [4Fe-4S] cluster
  Evidence for the pathway: by sequence model
